Organism: Pelagibacter ubique (strain HTCC1062)

Sub-pathway: CTP from UDP
Step 2 of 2: CTP synthase, gene pyrG (SAR11_0937), UniProt Q4FM39, EC 6.3.4.2
  UTP + L-glutamine + ATP + H2O = CTP + L-glutamate + ADP + phosphate + 2 H(+) [RHEA:26426]
  L-glutamine + H2O = L-glutamate + NH4(+) [RHEA:15889]
  UTP + NH4(+) + ATP = CTP + ADP + phosphate + 2 H(+) [RHEA:16597]
  Regulation: Allosterically activated by GTP, when glutamine is the substrate; GTP has no effect on the reaction when ammonia is the substrate. The allosteric effector GTP functions by stabilizing the protein conformation that binds the tetrahedral intermediate(s) formed during glutamine hydrolysis. Inhibited by the product CTP, via allosteric rather than competitive inhibition.
  Function: Catalyzes the ATP-dependent amination of UTP to CTP with either L-glutamine or ammonia as the source of nitrogen. Regulates intracellular CTP levels through interactions with the four ribonucleotide triphosphates.
  Evidence for the pathway: by sequence model

Pathway: CTP biosynthesis via de novo pathway (pyrimidine metabolism) in Pelagibacter ubique (strain HTCC1062).
